Ortholog: CRP/FNR family transcriptional regulator, global nitrogen regulator
KEGG ortholog K21561
Symbol: ntcA

[Functional classification]
* KEGG Orthology (KO) > Brite Hierarchies > Protein families: genetic information processing > Transcription factors
* Transcription factors > Prokaryotic type > Helix-turn-helix > CRP/FNR family

[Genes in model organisms]
* Synechocystis sp. PCC 6803: ntcA

[Cross-references]
* COG: COG0664

[References]
* Vega-Palas MA et al. Identification and cloning of a regulatory gene for nitrogen assimilation in the cyanobacterium Synechococcus sp. strain PCC 7942. J Bacteriol 172:643-7 (1990) PMID:1967601
* Frias JE et al. General distribution of the nitrogen control gene ntcA in cyanobacteria. J Bacteriol 175:5710-3 (1993) PMID:8366058
